Acetylhydrazine (cpd04624) in ModelSEED biochemistry

formula C2H6N2O, charge 0, mass 74.0; SMILES CC(=O)NN; InChIKey OFLXLNCGODUUOT-UHFFFAOYSA-N

KEGG C07447

Formed in:
- H2O + N-Acetylisoniazid <=> H+ + Isonicotinic acid + Acetylhydrazine (rxn11777, EC 3.5.1.-)
Consumed in:
- Acetyl-CoA + Acetylhydrazine => CoA + Diacetylhydrazine (rxn11778, EC 2.3.1.5)